APOA4
Type: protein
Organism: Homo sapiens
Identifier: P06727
Protein name: Apolipoprotein A-IV

Curated causal relations that act on it:
- TFEB (Transcription factor EB) increases the expression of APOA4 by transcriptional regulation (indirect).
  Evidence (PMID 33176151): Among the differentially expressed genes, we detected upregulation of known targets in TFEB-WT and TFEB-nuc cells (Figure 2B; Tables S1 and S2), including genes functioning in lysosomal and autophagy pathways Using quantitative PCR (qPCR), we validated expression patterns observed by RNA sequencing for selected genes (CTSD, SQSTM1, MCOLN1, IL33, FAP, GPNMB, IFI30, FOLR1, and G0S2)